MNXR154469: 1-5,8,11,14,17-Icosapentaenoyl-sn-glycerol-3-phosphate O-acyltransferase (C16:0) (CoA Substrate)

Reaction: 1-(5Z,8Z,11Z,14Z,17Z)-Eicosapentaenoyl-sn-glycerol-3-phosphate (MNXM1091660) + hexadecanoyl-CoA (MNXM1106160) = 1-5,8,11,14,17-eicosapentaenoyl-2-hexadecanoyl-sn-glycerol-3-phosphate (MNXM1093573) + CoA (MNXM727276)
Not balanced or not checked.
Compounds:
- 1-(5Z,8Z,11Z,14Z,17Z)-Eicosapentaenoyl-sn-glycerol-3-phosphate (MNXM1091660; biggM:1eicos58111417eg3p)
- hexadecanoyl-CoA (MNXM1106160; chebi:57379), C37H62N7O17P3S, charge -4, SMILES CCCCCCCCCCCCCCCC(=O)SCCNC(=O)CCNC(=O)[C@H](O)C(C)(C)COP(=O)([O-])OP(=O)([O-])OC[C@H]1O[C@@H](N2C=NC3=C2N=CN=C3N)[C@H](O)[C@@H]1OP(=O)([O-])[O-]
- 1-5,8,11,14,17-eicosapentaenoyl-2-hexadecanoyl-sn-glycerol-3-phosphate (MNXM1093573; biggM:pa205n3160)
- CoA (MNXM727276; chebi:57287), C21H32N7O16P3S, charge -4, SMILES CC(C)(COP(=O)([O-])OP(=O)([O-])OC[C@H]1O[C@@H](N2C=NC3=C2N=CN=C3N)[C@H](O)[C@@H]1OP(=O)([O-])[O-])[C@@H](O)C(=O)NCCC(=O)NCCS

The same reaction in each source database:
- BiGG AGPATCOA_EPA_PALM_c (1-5,8,11,14,17-Icosapentaenoyl-sn-glycerol-3-phosphate O-acyltransferase (C16:0) (CoA Substrate)): Coenzyme A + 1-5,8,11,14,17-eicosapentaenoyl-2-hexadecanoyl-sn-glycerol-3-phosphate = Palmitoyl-CoA (n-C16:0CoA) + 1-(5Z,8Z,11Z,14Z,17Z)-Eicosapentaenoyl-sn-glycerol-3-phosphate
